Fus (MGI:MGI:1353633)
GO-CAM causal activity model. Organism: Mus musculus.

Annotated activities:
- Fus has RNA binding [direct assay: PMID 27378374]
- Fus has mRNA 3'-UTR binding [direct assay: PMID 27378374]
- Fus acts causally upstream of or within RNA splicing [mutant phenotype: PMID 27378374]
- Fus acts causally upstream of or within mRNA stabilization (occurs in neural stem cell) [sequence orthology: PMID 27378374]
- Fus acts causally upstream of or within gene expression [genetic interaction: PMID 27378374]
Other statements:
- Fus (located in cytoplasm) [direct assay: PMID 12950080]
- Fus (located in nucleus) [sequence orthology: GO_REF:0000008]